Reaction: H2O + 2-Aminobenzoyl-FPQQ-3-nitrotyrosine-D <-> QQ-3-nitrotyrosine-D + 2-Aminobenzoyl-FP (SABIO-RK)
MetaNetX Reaction: MNXR130841

Carica papaya: papain (EC 3.4.22.2), P00784. Source: Substrate specificity of barley cysteine endoproteases EP-A and EP-B (PMID 9576795).
  H2O + 2-Aminobenzoyl-FPQQ-3-nitrotyrosine-D => 2-Aminobenzoyl-FP + QQ-3-nitrotyrosine-D
  values for wildtype, pH 6.5, 25.0 °C: kcat/Km(2-Aminobenzoyl-FPQQ-3-nitrotyrosine-D) 150 M^-1 s^-1